MNXR152295: dihydrofolate reductase

Reaction: 5,6,7,8-tetrahydrobiopterin (MNXM1364258) + NADP(+) (MNXM5) = H(+) (MNXM1) + D-erythro-7,8-dihydrobiopterin (MNXM730233) + NADPH (MNXM738702)
Mass and charge balanced.
Compounds:
- 5,6,7,8-tetrahydrobiopterin (MNXM1364258; chebi:15372), C9H15N5O3, charge 0, SMILES CC(O)C(O)C1CNC2=C(N1)C(=O)NC(N)=N2
- NADP(+) (MNXM5; chebi:58349), C21H25N7O17P3, charge -3, SMILES NC(=O)C1=CC=C[N+]([C@@H]2O[C@H](COP(=O)([O-])OP(=O)([O-])OC[C@H]3O[C@@H](N4C=NC5=C4N=CN=C5N)[C@H](OP(=O)([O-])[O-])[C@@H]3O)[C@@H](O)[C@H]2O)=C1
- H(+) (MNXM1; mnx:PROTON), H, charge 1, SMILES [H+]
- D-erythro-7,8-dihydrobiopterin (MNXM730233; chebi:15375), C9H13N5O3, charge 0, SMILES C[C@@H](O)[C@@H](O)C1=NC2=C(NC1)NC(N)=NC2=O
- NADPH (MNXM738702; chebi:57783), C21H26N7O17P3, charge -4, SMILES NC(=O)C1=CN([C@@H]2O[C@H](COP(=O)([O-])OP(=O)([O-])OC[C@H]3O[C@@H](N4C=NC5=C4N=CN=C5N)[C@H](OP(=O)([O-])[O-])[C@@H]3O)[C@@H](O)[C@H]2O)C=CC1
EC numbers: 1.5.1.3 (dihydrofolate reductase); 1.5.1.33 (pteridine reductase)

The same reaction in each source database:
- SABIO-RK 7757: H+ + NADPH + 7,8-Dihydrobiopterin = NADP+ + Tetrahydrobiopterin
